ultra-long-chain-di-unsaturated-acyl-[acyl-carrier protein]:NAD+ oxidoreductase
KEGG reaction R13273

Equation:
Ultra-long-chain di-unsaturated acyl-[acyl-carrier protein] + NAD+ <=> Ultra-long-chain di-unsaturated trans-2-enoyl-[acyl-carrier protein] + NADH + H+

Compounds:
NAD+ (C00003, C21H28N7O14P2)
NADH (C00004, C21H29N7O14P2)
H+ (C00080, H)
Ultra-long-chain di-unsaturated acyl-[acyl-carrier protein] (C22869, C5H8OSR(R1))
Ultra-long-chain di-unsaturated trans-2-enoyl-[acyl-carrier protein] (C22872, C5H6OSR(R1))

Substrate-product pairs:
Ultra-long-chain di-unsaturated acyl-[acyl-carrier protein] / Ultra-long-chain di-unsaturated trans-2-enoyl-[acyl-carrier protein] (RC00052)

Pathways:
Mycolic acid biosynthesis (map00074)
Metabolic pathways (map01100)
Biosynthesis of secondary metabolites (map01110)

Modules:
Meromycolic acid biosynthesis, initiation and elongation FAS II (KasA and KasB) (M00886)

Enzymes:
meromycolic acid enoyl-[acyl-carrier-protein] reductase (EC 1.3.1.118)

Orthologs:
meromycolic acid enoyl-[acyl-carrier protein] reductase (inhA, K11611)

Comment:
general reaction
